colipase
KEGG ortholog K14460
Symbol: CLPS

[Pathways]
Fat digestion and absorption (map04975)

[Genes in model organisms]
Homo sapiens (human): CLPS
Mus musculus (house mouse): Clps
Rattus norvegicus (rat): Clps

[References]
Lowe ME et al. Cloning and characterization of the human colipase cDNA. Biochemistry 29:823-8 (1990) PMID:2337598
Lowe ME. The triglyceride lipases of the pancreas. J Lipid Res 43:2007-16 (2002) doi:10.1194/jlr.R200012-JLR200
